Curated chemical-gene interactions, Comparative Toxicogenomics Database (part 23 of 37)
Organism: Homo sapiens

- [NOG protein co-treated with the compound co-treated with dorsomorphin co-treated with 4-(5-benzo(1,3)dioxol-5-yl-4-pyridin-2-yl-1H-imidazol-2-yl)benzamide] results in decreased expression of MTF2 mRNA (PMID 27188386)
- [NOG protein co-treated with the compound co-treated with dorsomorphin co-treated with 4-(5-benzo(1,3)dioxol-5-yl-4-pyridin-2-yl-1H-imidazol-2-yl)benzamide] results in increased expression of MTG1 mRNA (PMID 27188386)
- [NOG protein co-treated with the compound co-treated with dorsomorphin co-treated with 4-(5-benzo(1,3)dioxol-5-yl-4-pyridin-2-yl-1H-imidazol-2-yl)benzamide] results in increased expression of MTHFD1 mRNA (PMID 27188386)
- [NOG protein co-treated with the compound co-treated with dorsomorphin co-treated with 4-(5-benzo(1,3)dioxol-5-yl-4-pyridin-2-yl-1H-imidazol-2-yl)benzamide] results in increased expression of MTHFD2L mRNA (PMID 27188386)
- [NOG protein co-treated with the compound co-treated with dorsomorphin co-treated with 4-(5-benzo(1,3)dioxol-5-yl-4-pyridin-2-yl-1H-imidazol-2-yl)benzamide] results in decreased expression of MTHFSD mRNA (PMID 27188386)
- [NOG protein co-treated with the compound co-treated with dorsomorphin co-treated with 4-(5-benzo(1,3)dioxol-5-yl-4-pyridin-2-yl-1H-imidazol-2-yl)benzamide] results in decreased expression of MTMR2 mRNA (PMID 27188386)
- [NOG protein co-treated with the compound co-treated with dorsomorphin co-treated with 4-(5-benzo(1,3)dioxol-5-yl-4-pyridin-2-yl-1H-imidazol-2-yl)benzamide] results in decreased expression of MTMR3 mRNA (PMID 27188386)
- [Hydralazine co-treated with the compound] results in increased expression of MTMR4 mRNA (PMID 17183730)
- [NOG protein co-treated with the compound co-treated with dorsomorphin co-treated with 4-(5-benzo(1,3)dioxol-5-yl-4-pyridin-2-yl-1H-imidazol-2-yl)benzamide] results in increased expression of MTMR6 mRNA (PMID 27188386)
- [NOG protein co-treated with the compound co-treated with dorsomorphin co-treated with 4-(5-benzo(1,3)dioxol-5-yl-4-pyridin-2-yl-1H-imidazol-2-yl)benzamide] results in increased expression of MTRES1 mRNA (PMID 27188386)
- [NOG protein co-treated with the compound co-treated with dorsomorphin co-treated with 4-(5-benzo(1,3)dioxol-5-yl-4-pyridin-2-yl-1H-imidazol-2-yl)benzamide] results in increased expression of MTSS2 mRNA (PMID 27188386)
- [NOG protein co-treated with the compound co-treated with dorsomorphin co-treated with 4-(5-benzo(1,3)dioxol-5-yl-4-pyridin-2-yl-1H-imidazol-2-yl)benzamide] results in increased expression of MTUS2 mRNA (PMID 27188386)
- [Hydralazine co-treated with the compound] results in increased expression of MUC1 mRNA (PMID 17183730)
- [NOG protein co-treated with the compound co-treated with dorsomorphin co-treated with 4-(5-benzo(1,3)dioxol-5-yl-4-pyridin-2-yl-1H-imidazol-2-yl)benzamide] results in increased expression of MUC15 mRNA (PMID 27188386)
- [NOG protein co-treated with the compound co-treated with dorsomorphin co-treated with 4-(5-benzo(1,3)dioxol-5-yl-4-pyridin-2-yl-1H-imidazol-2-yl)benzamide] results in increased expression of MUC19 mRNA (PMID 27188386)
- [NOG protein co-treated with the compound co-treated with dorsomorphin co-treated with 4-(5-benzo(1,3)dioxol-5-yl-4-pyridin-2-yl-1H-imidazol-2-yl)benzamide] results in increased expression of MUC4 mRNA (PMID 27188386)
- [Hydralazine co-treated with the compound] results in increased expression of MUC7 mRNA (PMID 17183730)
- [NOG protein co-treated with the compound co-treated with dorsomorphin co-treated with 4-(5-benzo(1,3)dioxol-5-yl-4-pyridin-2-yl-1H-imidazol-2-yl)benzamide] results in increased expression of MUSTN1 mRNA (PMID 27188386)
- [NOG protein co-treated with the compound co-treated with dorsomorphin co-treated with 4-(5-benzo(1,3)dioxol-5-yl-4-pyridin-2-yl-1H-imidazol-2-yl)benzamide] results in decreased expression of MVB12B mRNA (PMID 27188386)
- [NOG protein co-treated with the compound co-treated with dorsomorphin co-treated with 4-(5-benzo(1,3)dioxol-5-yl-4-pyridin-2-yl-1H-imidazol-2-yl)benzamide] results in increased expression of MXRA5 mRNA (PMID 27188386)
- [NOG protein co-treated with the compound co-treated with dorsomorphin co-treated with 4-(5-benzo(1,3)dioxol-5-yl-4-pyridin-2-yl-1H-imidazol-2-yl)benzamide] results in increased expression of MYBL1 mRNA (PMID 27188386)
- [Hydralazine co-treated with the compound] results in increased expression of MYBL2 mRNA (PMID 17183730)
- [NOG protein co-treated with the compound co-treated with dorsomorphin co-treated with 4-(5-benzo(1,3)dioxol-5-yl-4-pyridin-2-yl-1H-imidazol-2-yl)benzamide] results in decreased expression of MYC mRNA (PMID 27188386)
- [Hydralazine co-treated with the compound] results in increased expression of MYCBP2 mRNA (PMID 17183730)
- [NOG protein co-treated with the compound co-treated with dorsomorphin co-treated with 4-(5-benzo(1,3)dioxol-5-yl-4-pyridin-2-yl-1H-imidazol-2-yl)benzamide] results in increased expression of MYCBP2 mRNA (PMID 27188386)
- [NOG protein co-treated with the compound co-treated with dorsomorphin co-treated with 4-(5-benzo(1,3)dioxol-5-yl-4-pyridin-2-yl-1H-imidazol-2-yl)benzamide] results in decreased expression of MYCL mRNA (PMID 27188386)
- [NOG protein co-treated with the compound co-treated with dorsomorphin co-treated with 4-(5-benzo(1,3)dioxol-5-yl-4-pyridin-2-yl-1H-imidazol-2-yl)benzamide] results in increased expression of MYCN mRNA (PMID 27188386)
- [NOG protein co-treated with the compound co-treated with dorsomorphin co-treated with 4-(5-benzo(1,3)dioxol-5-yl-4-pyridin-2-yl-1H-imidazol-2-yl)benzamide] results in increased expression of MYCT1 mRNA (PMID 27188386)
- [NOG protein co-treated with the compound co-treated with dorsomorphin co-treated with 4-(5-benzo(1,3)dioxol-5-yl-4-pyridin-2-yl-1H-imidazol-2-yl)benzamide] results in decreased expression of MYEF2 mRNA (PMID 27188386)
- [NOG protein co-treated with the compound co-treated with dorsomorphin co-treated with 4-(5-benzo(1,3)dioxol-5-yl-4-pyridin-2-yl-1H-imidazol-2-yl)benzamide] results in increased expression of MYL5 mRNA (PMID 27188386)
- [Hydralazine co-treated with the compound] results in increased expression of MYL6B mRNA (PMID 17183730)
- [NOG protein co-treated with the compound co-treated with dorsomorphin co-treated with 4-(5-benzo(1,3)dioxol-5-yl-4-pyridin-2-yl-1H-imidazol-2-yl)benzamide] results in increased expression of MYLIP mRNA (PMID 27188386)
- [NOG protein co-treated with the compound co-treated with dorsomorphin co-treated with 4-(5-benzo(1,3)dioxol-5-yl-4-pyridin-2-yl-1H-imidazol-2-yl)benzamide] results in decreased expression of MYLK mRNA (PMID 27188386)
- [NOG protein co-treated with the compound co-treated with dorsomorphin co-treated with 4-(5-benzo(1,3)dioxol-5-yl-4-pyridin-2-yl-1H-imidazol-2-yl)benzamide] results in decreased expression of MYNN mRNA (PMID 27188386)
- [NOG protein co-treated with the compound co-treated with dorsomorphin co-treated with 4-(5-benzo(1,3)dioxol-5-yl-4-pyridin-2-yl-1H-imidazol-2-yl)benzamide] results in decreased expression of MYO10 mRNA (PMID 27188386)
- [NOG protein co-treated with the compound co-treated with dorsomorphin co-treated with 4-(5-benzo(1,3)dioxol-5-yl-4-pyridin-2-yl-1H-imidazol-2-yl)benzamide] results in increased expression of MYO10 mRNA (PMID 27188386)
- [NOG protein co-treated with the compound co-treated with dorsomorphin co-treated with 4-(5-benzo(1,3)dioxol-5-yl-4-pyridin-2-yl-1H-imidazol-2-yl)benzamide] results in increased expression of MYO1D mRNA (PMID 27188386)
- [NOG protein co-treated with the compound co-treated with dorsomorphin co-treated with 4-(5-benzo(1,3)dioxol-5-yl-4-pyridin-2-yl-1H-imidazol-2-yl)benzamide] results in increased expression of MYO1E mRNA (PMID 27188386)
- [NOG protein co-treated with the compound co-treated with dorsomorphin co-treated with 4-(5-benzo(1,3)dioxol-5-yl-4-pyridin-2-yl-1H-imidazol-2-yl)benzamide] results in decreased expression of MYO3B mRNA (PMID 27188386)
- [NOG protein co-treated with the compound co-treated with dorsomorphin co-treated with 4-(5-benzo(1,3)dioxol-5-yl-4-pyridin-2-yl-1H-imidazol-2-yl)benzamide] results in increased expression of MYO5A mRNA (PMID 27188386)
- [NOG protein co-treated with the compound co-treated with dorsomorphin co-treated with 4-(5-benzo(1,3)dioxol-5-yl-4-pyridin-2-yl-1H-imidazol-2-yl)benzamide] results in increased expression of MYO5B mRNA (PMID 27188386)
- [NOG protein co-treated with the compound co-treated with dorsomorphin co-treated with 4-(5-benzo(1,3)dioxol-5-yl-4-pyridin-2-yl-1H-imidazol-2-yl)benzamide] results in increased expression of MYO5C mRNA (PMID 27188386)
- [NOG protein co-treated with the compound co-treated with dorsomorphin co-treated with 4-(5-benzo(1,3)dioxol-5-yl-4-pyridin-2-yl-1H-imidazol-2-yl)benzamide] results in increased expression of MYO7A mRNA (PMID 27188386)
- [NOG protein co-treated with the compound co-treated with dorsomorphin co-treated with 4-(5-benzo(1,3)dioxol-5-yl-4-pyridin-2-yl-1H-imidazol-2-yl)benzamide] results in increased expression of MYOCD mRNA (PMID 27188386)
- [NOG protein co-treated with the compound co-treated with dorsomorphin co-treated with 4-(5-benzo(1,3)dioxol-5-yl-4-pyridin-2-yl-1H-imidazol-2-yl)benzamide] results in increased expression of MYOF mRNA (PMID 27188386)
- [Hydralazine co-treated with the compound] results in increased expression of MYOM1 mRNA (PMID 17183730)
- [Hydralazine co-treated with the compound] results in increased expression of MYOT mRNA (PMID 17183730)
- [NOG protein co-treated with the compound co-treated with dorsomorphin co-treated with 4-(5-benzo(1,3)dioxol-5-yl-4-pyridin-2-yl-1H-imidazol-2-yl)benzamide] results in decreased expression of MYOZ1 mRNA (PMID 27188386)
- [NOG protein co-treated with the compound co-treated with dorsomorphin co-treated with 4-(5-benzo(1,3)dioxol-5-yl-4-pyridin-2-yl-1H-imidazol-2-yl)benzamide] results in decreased expression of MZF1 mRNA (PMID 27188386)
- [NOG protein co-treated with the compound co-treated with dorsomorphin co-treated with 4-(5-benzo(1,3)dioxol-5-yl-4-pyridin-2-yl-1H-imidazol-2-yl)benzamide] results in decreased expression of N4BP1 mRNA (PMID 27188386)
- [NOG protein co-treated with the compound co-treated with dorsomorphin co-treated with 4-(5-benzo(1,3)dioxol-5-yl-4-pyridin-2-yl-1H-imidazol-2-yl)benzamide] results in increased expression of N4BP2L1 mRNA (PMID 27188386)
- [NOG protein co-treated with the compound co-treated with dorsomorphin co-treated with 4-(5-benzo(1,3)dioxol-5-yl-4-pyridin-2-yl-1H-imidazol-2-yl)benzamide] results in increased expression of N4BP2L2 mRNA (PMID 27188386)
- [NOG protein co-treated with the compound co-treated with dorsomorphin co-treated with 4-(5-benzo(1,3)dioxol-5-yl-4-pyridin-2-yl-1H-imidazol-2-yl)benzamide] results in decreased expression of N4BP3 mRNA (PMID 27188386)
- [Hydralazine co-treated with the compound] results in increased expression of NAA10 mRNA (PMID 17183730)
- [Hydralazine co-treated with the compound] results in increased expression of NAA38 mRNA (PMID 17183730)
- [NOG protein co-treated with the compound co-treated with dorsomorphin co-treated with 4-(5-benzo(1,3)dioxol-5-yl-4-pyridin-2-yl-1H-imidazol-2-yl)benzamide] results in increased expression of NAAA mRNA (PMID 27188386)
- [NOG protein co-treated with the compound co-treated with dorsomorphin co-treated with 4-(5-benzo(1,3)dioxol-5-yl-4-pyridin-2-yl-1H-imidazol-2-yl)benzamide] results in decreased expression of NAALAD2 mRNA (PMID 27188386)
- [NOG protein co-treated with the compound co-treated with dorsomorphin co-treated with 4-(5-benzo(1,3)dioxol-5-yl-4-pyridin-2-yl-1H-imidazol-2-yl)benzamide] results in increased expression of NABP1 mRNA (PMID 27188386)
- [NOG protein co-treated with the compound co-treated with dorsomorphin co-treated with 4-(5-benzo(1,3)dioxol-5-yl-4-pyridin-2-yl-1H-imidazol-2-yl)benzamide] results in decreased expression of NADK2 mRNA (PMID 27188386)
- [NOG protein co-treated with the compound co-treated with dorsomorphin co-treated with 4-(5-benzo(1,3)dioxol-5-yl-4-pyridin-2-yl-1H-imidazol-2-yl)benzamide] results in increased expression of NAGK mRNA (PMID 27188386)
- [Hydralazine co-treated with the compound] results in increased expression of NALCN mRNA (PMID 17183730)
- [Hydralazine co-treated with the compound] results in increased expression of NALF2 mRNA (PMID 17183730)
- [Hydralazine co-treated with the compound] results in decreased expression of NAMPT mRNA (PMID 17183730)
- [NOG protein co-treated with the compound co-treated with dorsomorphin co-treated with 4-(5-benzo(1,3)dioxol-5-yl-4-pyridin-2-yl-1H-imidazol-2-yl)benzamide] results in increased expression of NANOG mRNA (PMID 27188386)
- the compound inhibits the reaction [[4-(5-benzo(1,3)dioxol-5-yl-4-pyridin-2-yl-1H-imidazol-2-yl)benzamide co-treated with LDN 193189] results in decreased expression of NANOG mRNA] (PMID 32949729)
- [NOG protein co-treated with the compound co-treated with dorsomorphin co-treated with 4-(5-benzo(1,3)dioxol-5-yl-4-pyridin-2-yl-1H-imidazol-2-yl)benzamide] results in decreased expression of NANOS1 mRNA (PMID 27188386)
- [NOG protein co-treated with the compound co-treated with dorsomorphin co-treated with 4-(5-benzo(1,3)dioxol-5-yl-4-pyridin-2-yl-1H-imidazol-2-yl)benzamide] results in increased expression of NANP mRNA (PMID 27188386)
- [NOG protein co-treated with the compound co-treated with dorsomorphin co-treated with 4-(5-benzo(1,3)dioxol-5-yl-4-pyridin-2-yl-1H-imidazol-2-yl)benzamide] results in increased expression of NANS mRNA (PMID 27188386)
- [Hydralazine co-treated with the compound] results in increased expression of NAP1L1 mRNA (PMID 17183730)
- [NOG protein co-treated with the compound co-treated with dorsomorphin co-treated with 4-(5-benzo(1,3)dioxol-5-yl-4-pyridin-2-yl-1H-imidazol-2-yl)benzamide] results in increased expression of NAP1L5 mRNA (PMID 27188386)
- [NOG protein co-treated with the compound co-treated with dorsomorphin co-treated with 4-(5-benzo(1,3)dioxol-5-yl-4-pyridin-2-yl-1H-imidazol-2-yl)benzamide] results in increased expression of NAPG mRNA (PMID 27188386)
- [NOG protein co-treated with the compound co-treated with dorsomorphin co-treated with 4-(5-benzo(1,3)dioxol-5-yl-4-pyridin-2-yl-1H-imidazol-2-yl)benzamide] results in increased expression of NAT1 mRNA (PMID 27188386)
- [NOG protein co-treated with the compound co-treated with dorsomorphin co-treated with 4-(5-benzo(1,3)dioxol-5-yl-4-pyridin-2-yl-1H-imidazol-2-yl)benzamide] results in decreased expression of NAT8L mRNA (PMID 27188386)
- [NOG protein co-treated with the compound co-treated with dorsomorphin co-treated with 4-(5-benzo(1,3)dioxol-5-yl-4-pyridin-2-yl-1H-imidazol-2-yl)benzamide] results in decreased expression of NAV1 mRNA (PMID 27188386)
- [NOG protein co-treated with the compound co-treated with dorsomorphin co-treated with 4-(5-benzo(1,3)dioxol-5-yl-4-pyridin-2-yl-1H-imidazol-2-yl)benzamide] results in increased expression of NAV2 mRNA (PMID 27188386)
- [NOG protein co-treated with the compound co-treated with dorsomorphin co-treated with 4-(5-benzo(1,3)dioxol-5-yl-4-pyridin-2-yl-1H-imidazol-2-yl)benzamide] results in increased expression of NAV3 mRNA (PMID 27188386)
- [Hydralazine co-treated with the compound] results in increased expression of NBEAL1 mRNA (PMID 17183730)
- [NOG protein co-treated with the compound co-treated with dorsomorphin co-treated with 4-(5-benzo(1,3)dioxol-5-yl-4-pyridin-2-yl-1H-imidazol-2-yl)benzamide] results in decreased expression of NBL1 mRNA (PMID 27188386)
- [NOG protein co-treated with the compound co-treated with dorsomorphin co-treated with 4-(5-benzo(1,3)dioxol-5-yl-4-pyridin-2-yl-1H-imidazol-2-yl)benzamide] results in decreased expression of NBPF1 mRNA (PMID 27188386)
- [Hydralazine co-treated with the compound] results in decreased expression of NBR1 mRNA (PMID 17183730)
- [NOG protein co-treated with the compound co-treated with dorsomorphin co-treated with 4-(5-benzo(1,3)dioxol-5-yl-4-pyridin-2-yl-1H-imidazol-2-yl)benzamide] results in decreased expression of NBR2 mRNA (PMID 27188386)
- [NOG protein co-treated with the compound co-treated with dorsomorphin co-treated with 4-(5-benzo(1,3)dioxol-5-yl-4-pyridin-2-yl-1H-imidazol-2-yl)benzamide] results in decreased expression of NCALD mRNA (PMID 27188386)
- [NOG protein co-treated with the compound co-treated with dorsomorphin co-treated with 4-(5-benzo(1,3)dioxol-5-yl-4-pyridin-2-yl-1H-imidazol-2-yl)benzamide] results in increased expression of NCAM1 mRNA (PMID 27188386)
- [NOG protein co-treated with the compound co-treated with dorsomorphin co-treated with 4-(5-benzo(1,3)dioxol-5-yl-4-pyridin-2-yl-1H-imidazol-2-yl)benzamide] results in increased expression of NCAM2 mRNA (PMID 27188386)
- [NOG protein co-treated with the compound co-treated with dorsomorphin co-treated with 4-(5-benzo(1,3)dioxol-5-yl-4-pyridin-2-yl-1H-imidazol-2-yl)benzamide] results in decreased expression of NCAN mRNA (PMID 27188386)
- [Hydralazine co-treated with the compound] results in increased expression of NCF1 mRNA (PMID 17183730)
- [NOG protein co-treated with the compound co-treated with dorsomorphin co-treated with 4-(5-benzo(1,3)dioxol-5-yl-4-pyridin-2-yl-1H-imidazol-2-yl)benzamide] results in decreased expression of NCOA3 mRNA (PMID 27188386)
- [Hydralazine co-treated with the compound] results in increased expression of NCOA4 mRNA (PMID 17183730)
- [NOG protein co-treated with the compound co-treated with dorsomorphin co-treated with 4-(5-benzo(1,3)dioxol-5-yl-4-pyridin-2-yl-1H-imidazol-2-yl)benzamide] results in increased expression of NCOA7 mRNA (PMID 27188386)
- [Hydralazine co-treated with the compound] results in increased expression of NCOR1 mRNA (PMID 17183730)
- [Hydralazine co-treated with the compound] results in decreased expression of NCR1 mRNA (PMID 17183730)
- [NOG protein co-treated with the compound co-treated with dorsomorphin co-treated with 4-(5-benzo(1,3)dioxol-5-yl-4-pyridin-2-yl-1H-imidazol-2-yl)benzamide] results in increased expression of NDC1 mRNA (PMID 27188386)
- [NOG protein co-treated with the compound co-treated with dorsomorphin co-treated with 4-(5-benzo(1,3)dioxol-5-yl-4-pyridin-2-yl-1H-imidazol-2-yl)benzamide] results in increased expression of NDNF mRNA (PMID 27188386)
- [NOG protein co-treated with the compound co-treated with dorsomorphin co-treated with 4-(5-benzo(1,3)dioxol-5-yl-4-pyridin-2-yl-1H-imidazol-2-yl)benzamide] results in increased expression of NDRG4 mRNA (PMID 27188386)
- [Hydralazine co-treated with the compound] results in increased expression of NDUFA1 mRNA (PMID 17183730)
- [Hydralazine co-treated with the compound] results in increased expression of NDUFA13 mRNA (PMID 17183730)
- [NOG protein co-treated with the compound co-treated with dorsomorphin co-treated with 4-(5-benzo(1,3)dioxol-5-yl-4-pyridin-2-yl-1H-imidazol-2-yl)benzamide] results in decreased expression of NDUFA2 mRNA (PMID 27188386)
- [Hydralazine co-treated with the compound] results in increased expression of NDUFA3 mRNA (PMID 17183730)
- [Hydralazine co-treated with the compound] results in increased expression of NDUFA5 mRNA (PMID 17183730)
- [Hydralazine co-treated with the compound] results in increased expression of NDUFA6 mRNA (PMID 17183730)
- [Hydralazine co-treated with the compound] results in increased expression of NDUFAF6 mRNA (PMID 17183730)
- [Hydralazine co-treated with the compound] results in increased expression of NDUFB1 mRNA (PMID 17183730)
- [Hydralazine co-treated with the compound] results in increased expression of NDUFB10 mRNA (PMID 17183730)
- [Hydralazine co-treated with the compound] results in increased expression of NDUFB2 mRNA (PMID 17183730)
- [Hydralazine co-treated with the compound] results in increased expression of NDUFS5 mRNA (PMID 17183730)
- [Hydralazine co-treated with the compound] results in decreased expression of NEAT1 mRNA (PMID 17183730)
- [NOG protein co-treated with the compound co-treated with dorsomorphin co-treated with 4-(5-benzo(1,3)dioxol-5-yl-4-pyridin-2-yl-1H-imidazol-2-yl)benzamide] results in increased expression of NEAT1 mRNA (PMID 27188386)
- [NOG protein co-treated with the compound co-treated with dorsomorphin co-treated with 4-(5-benzo(1,3)dioxol-5-yl-4-pyridin-2-yl-1H-imidazol-2-yl)benzamide] results in increased expression of NEB mRNA (PMID 27188386)
- [NOG protein co-treated with the compound co-treated with dorsomorphin co-treated with 4-(5-benzo(1,3)dioxol-5-yl-4-pyridin-2-yl-1H-imidazol-2-yl)benzamide] results in decreased expression of NECTIN2 mRNA (PMID 27188386)
- [NOG protein co-treated with the compound co-treated with dorsomorphin co-treated with 4-(5-benzo(1,3)dioxol-5-yl-4-pyridin-2-yl-1H-imidazol-2-yl)benzamide] results in increased expression of NECTIN3 mRNA (PMID 27188386)
- [Hydralazine co-treated with the compound] results in increased expression of NEDD1 mRNA (PMID 17183730)
- [NOG protein co-treated with the compound co-treated with dorsomorphin co-treated with 4-(5-benzo(1,3)dioxol-5-yl-4-pyridin-2-yl-1H-imidazol-2-yl)benzamide] results in increased expression of NEDD4L mRNA (PMID 27188386)
- [NOG protein co-treated with the compound co-treated with dorsomorphin co-treated with 4-(5-benzo(1,3)dioxol-5-yl-4-pyridin-2-yl-1H-imidazol-2-yl)benzamide] results in increased expression of NEFH mRNA (PMID 27188386)
- [NOG protein co-treated with the compound co-treated with dorsomorphin co-treated with 4-(5-benzo(1,3)dioxol-5-yl-4-pyridin-2-yl-1H-imidazol-2-yl)benzamide] results in increased expression of NEFL mRNA (PMID 27188386)
- [NOG protein co-treated with the compound co-treated with dorsomorphin co-treated with 4-(5-benzo(1,3)dioxol-5-yl-4-pyridin-2-yl-1H-imidazol-2-yl)benzamide] results in increased expression of NEFM mRNA (PMID 27188386)
- [NOG protein co-treated with the compound co-treated with dorsomorphin co-treated with 4-(5-benzo(1,3)dioxol-5-yl-4-pyridin-2-yl-1H-imidazol-2-yl)benzamide] results in increased expression of NEGR1 mRNA (PMID 27188386)
- [NOG protein co-treated with the compound co-treated with dorsomorphin co-treated with 4-(5-benzo(1,3)dioxol-5-yl-4-pyridin-2-yl-1H-imidazol-2-yl)benzamide] results in decreased expression of NELL2 mRNA (PMID 27188386)
- [NOG protein co-treated with the compound co-treated with dorsomorphin co-treated with 4-(5-benzo(1,3)dioxol-5-yl-4-pyridin-2-yl-1H-imidazol-2-yl)benzamide] results in increased expression of NENF mRNA (PMID 27188386)
- [NOG protein co-treated with the compound co-treated with dorsomorphin co-treated with 4-(5-benzo(1,3)dioxol-5-yl-4-pyridin-2-yl-1H-imidazol-2-yl)benzamide] results in decreased expression of NEO1 mRNA (PMID 27188386)
- [Hydralazine co-treated with the compound] results in decreased expression of NET1 mRNA (PMID 17183730)
- [NOG protein co-treated with the compound co-treated with dorsomorphin co-treated with 4-(5-benzo(1,3)dioxol-5-yl-4-pyridin-2-yl-1H-imidazol-2-yl)benzamide] results in increased expression of NETO1 mRNA (PMID 27188386)
- [Hydralazine co-treated with the compound] results in increased expression of NF1 mRNA (PMID 17183730)
- [NOG protein co-treated with the compound co-treated with dorsomorphin co-treated with 4-(5-benzo(1,3)dioxol-5-yl-4-pyridin-2-yl-1H-imidazol-2-yl)benzamide] results in decreased expression of NF1 mRNA (PMID 27188386)
- [NOG protein co-treated with the compound co-treated with dorsomorphin co-treated with 4-(5-benzo(1,3)dioxol-5-yl-4-pyridin-2-yl-1H-imidazol-2-yl)benzamide] results in increased expression of NFASC mRNA (PMID 27188386)
- [Hydralazine co-treated with the compound] results in increased expression of NFATC2 mRNA (PMID 17183730)
- [NOG protein co-treated with the compound co-treated with dorsomorphin co-treated with 4-(5-benzo(1,3)dioxol-5-yl-4-pyridin-2-yl-1H-imidazol-2-yl)benzamide] results in decreased expression of NFATC4 mRNA (PMID 27188386)
- [NOG protein co-treated with the compound co-treated with dorsomorphin co-treated with 4-(5-benzo(1,3)dioxol-5-yl-4-pyridin-2-yl-1H-imidazol-2-yl)benzamide] affects the expression of NFE2L2 mRNA (PMID 27188386)
- [NOG protein co-treated with the compound co-treated with dorsomorphin co-treated with 4-(5-benzo(1,3)dioxol-5-yl-4-pyridin-2-yl-1H-imidazol-2-yl)benzamide] results in increased expression of NFE2L3 mRNA (PMID 27188386)
- [NOG protein co-treated with the compound co-treated with dorsomorphin co-treated with 4-(5-benzo(1,3)dioxol-5-yl-4-pyridin-2-yl-1H-imidazol-2-yl)benzamide] results in increased expression of NFIA mRNA (PMID 27188386)
- the compound inhibits the reaction [lipopolysaccharide, Escherichia coli O111 B4 results in increased localization of and results in increased activity of NFKB1 protein] (PMID 10700573)
- [NOG protein co-treated with the compound co-treated with dorsomorphin co-treated with 4-(5-benzo(1,3)dioxol-5-yl-4-pyridin-2-yl-1H-imidazol-2-yl)benzamide] results in decreased expression of NFYB mRNA (PMID 27188386)
- [NOG protein co-treated with the compound co-treated with dorsomorphin co-treated with 4-(5-benzo(1,3)dioxol-5-yl-4-pyridin-2-yl-1H-imidazol-2-yl)benzamide] results in decreased expression of NGEF mRNA (PMID 27188386)
- [NOG protein co-treated with the compound co-treated with dorsomorphin co-treated with 4-(5-benzo(1,3)dioxol-5-yl-4-pyridin-2-yl-1H-imidazol-2-yl)benzamide] results in increased expression of NGFR mRNA (PMID 27188386)
- [Hydralazine co-treated with the compound] results in decreased expression of NHLRC2 mRNA (PMID 17183730)
- [Hydralazine co-treated with the compound] results in increased expression of NHS mRNA (PMID 17183730)
- [NOG protein co-treated with the compound co-treated with dorsomorphin co-treated with 4-(5-benzo(1,3)dioxol-5-yl-4-pyridin-2-yl-1H-imidazol-2-yl)benzamide] results in increased expression of NIBAN2 mRNA (PMID 27188386)
- [NOG protein co-treated with the compound co-treated with dorsomorphin co-treated with 4-(5-benzo(1,3)dioxol-5-yl-4-pyridin-2-yl-1H-imidazol-2-yl)benzamide] results in increased expression of NID1 mRNA (PMID 27188386)
- [NOG protein co-treated with the compound co-treated with dorsomorphin co-treated with 4-(5-benzo(1,3)dioxol-5-yl-4-pyridin-2-yl-1H-imidazol-2-yl)benzamide] results in decreased expression of NIFK-AS1 mRNA (PMID 27188386)
- [NOG protein co-treated with the compound co-treated with dorsomorphin co-treated with 4-(5-benzo(1,3)dioxol-5-yl-4-pyridin-2-yl-1H-imidazol-2-yl)benzamide] results in decreased expression of NIN mRNA (PMID 27188386)
- [NOG protein co-treated with the compound co-treated with dorsomorphin co-treated with 4-(5-benzo(1,3)dioxol-5-yl-4-pyridin-2-yl-1H-imidazol-2-yl)benzamide] results in decreased expression of NIPSNAP1 mRNA (PMID 27188386)
- [NOG protein co-treated with the compound co-treated with dorsomorphin co-treated with 4-(5-benzo(1,3)dioxol-5-yl-4-pyridin-2-yl-1H-imidazol-2-yl)benzamide] results in increased expression of NKAIN2 mRNA (PMID 27188386)
- [NOG protein co-treated with the compound co-treated with dorsomorphin co-treated with 4-(5-benzo(1,3)dioxol-5-yl-4-pyridin-2-yl-1H-imidazol-2-yl)benzamide] results in decreased expression of NKAIN3 mRNA (PMID 27188386)
- [NOG protein co-treated with the compound co-treated with dorsomorphin co-treated with 4-(5-benzo(1,3)dioxol-5-yl-4-pyridin-2-yl-1H-imidazol-2-yl)benzamide] results in decreased expression of NKAIN4 mRNA (PMID 27188386)
- [NOG protein co-treated with the compound co-treated with dorsomorphin co-treated with 4-(5-benzo(1,3)dioxol-5-yl-4-pyridin-2-yl-1H-imidazol-2-yl)benzamide] results in increased expression of NKD1 mRNA (PMID 27188386)
- [NOG protein co-treated with the compound co-treated with dorsomorphin co-treated with 4-(5-benzo(1,3)dioxol-5-yl-4-pyridin-2-yl-1H-imidazol-2-yl)benzamide] results in decreased expression of NKTR mRNA (PMID 27188386)
- [NOG protein co-treated with the compound co-treated with dorsomorphin co-treated with 4-(5-benzo(1,3)dioxol-5-yl-4-pyridin-2-yl-1H-imidazol-2-yl)benzamide] results in decreased expression of NLGN1 mRNA (PMID 27188386)
- [NOG protein co-treated with the compound co-treated with dorsomorphin co-treated with 4-(5-benzo(1,3)dioxol-5-yl-4-pyridin-2-yl-1H-imidazol-2-yl)benzamide] results in increased expression of NLN mRNA (PMID 27188386)
- [Hydralazine co-treated with the compound] results in increased expression of NMD3 mRNA (PMID 17183730)
- [Hydralazine co-treated with the compound] results in increased expression of NME1 mRNA (PMID 17183730)
- [NOG protein co-treated with the compound co-treated with dorsomorphin co-treated with 4-(5-benzo(1,3)dioxol-5-yl-4-pyridin-2-yl-1H-imidazol-2-yl)benzamide] results in increased expression of NME1 mRNA (PMID 27188386)
- [NOG protein co-treated with the compound co-treated with dorsomorphin co-treated with 4-(5-benzo(1,3)dioxol-5-yl-4-pyridin-2-yl-1H-imidazol-2-yl)benzamide] results in increased expression of NME8 mRNA (PMID 27188386)
- [NOG protein co-treated with the compound co-treated with dorsomorphin co-treated with 4-(5-benzo(1,3)dioxol-5-yl-4-pyridin-2-yl-1H-imidazol-2-yl)benzamide] results in increased expression of NMI mRNA (PMID 27188386)
- [NOG protein co-treated with the compound co-treated with dorsomorphin co-treated with 4-(5-benzo(1,3)dioxol-5-yl-4-pyridin-2-yl-1H-imidazol-2-yl)benzamide] results in increased expression of NMNAT2 mRNA (PMID 27188386)
- [NOG protein co-treated with the compound co-treated with dorsomorphin co-treated with 4-(5-benzo(1,3)dioxol-5-yl-4-pyridin-2-yl-1H-imidazol-2-yl)benzamide] results in increased expression of NMRK1 mRNA (PMID 27188386)
- [NOG protein co-treated with the compound co-treated with dorsomorphin co-treated with 4-(5-benzo(1,3)dioxol-5-yl-4-pyridin-2-yl-1H-imidazol-2-yl)benzamide] results in increased expression of NMU mRNA (PMID 27188386)

Compound: Valproic Acid (MeSH D014635)
